TCR/CD3 complex and CD28 downstream signaling pathways leading to activation of transcription of genes for cytokines, chemokines, cell division, activation of effector function, and survival
Checkpoint inhibitor blockade and epigenetic reprogrammability in CD8+ T-cell activation and exhaustion. José Belizário, et al. Ther Adv Vaccines Immunother. 2020;8:2515135520904238. PMC7074507, F1

TCR/CD3 complex and CD28 downstream signaling pathways leading to activation of transcription of genes for cytokines, chemokines, cell division, activation of effector function, and survival. The coinhibitory receptors programmed cell death 1 (PD-1) and cytotoxic T lymphocyte antigen 4 (CTLA-4) suppress T-cell activation and function through the recruitment of the phosphatases SH2 domain-containing tyrosine phosphatase 1 (SHP1), SHP2 and serine/threonine protein phosphatase 2A (PP2A) via their ITAM, ITIM, or ITSM motif. These phosphatases dephosphorylate critical serine/threonine protein kinases PI3K, AKT, and PLCθ that play roles in multiple cellular processes for stimulation of T cells. PD-1 inhibits the RAS-extracellular signal-regulated kinase (ERK) pathway and CTLA-4 inhibits PLCγ and thereby the NFAT transcriptional activity. NFAT activation and its nuclear translocation requires cooperation of calmodulin, a well-known calcium sensor protein, which activates the serine/threonine phosphatase calcineurin. Engagement of PD-1 receptor with PD-L1 or PD-L2 recruits SHP2 phosphatase to its cytoplasmic domain, which functions to inhibit TCR signaling pathway by preventing ZAP70 phosphorylation and its association with CD3ζ at TCR complex.ζ, TCR homodimeric domain; AKT, protein-kinase B; AP, activator protein; CDC42, cell division control protein 42 homolog; FOXO1, forkhead box protein O1; ITAM, T-cell immunoreceptor tyrosine-based activation motif; ITIM, T-cell immunoreceptor tyrosine-based inhibitory motif; ITSM, immunoreceptor tyrosine-based switch motif; mTOR, mammalian target of rapamycin; NF-κB, nuclear factor-κB; NFAT, nuclear factor of activated T cells; PKCθ, protein kinase Cθ; PLCγ, phospholipase Cγ; RAC1, Ras-related C3 botulinum toxin substrate 1; TCR, T-cell receptor.

Possible Homo sapiens genes, matched automatically to the figure's text: CTLA4, CD28, CDC42, MTOR
